MIBiG BGC0000075: hygrocin A, hygrocin B

Organism: Streptomyces sp. LZ35 (NCBI taxon 1245024)
Biosynthetic class: PKS
Locus: JX504844.1
Annotation: completeness unknown, quality questionable.

Compounds
hygrocin A: C28H31NO8, 509.2050 Da; SMILES CCC1CCC(=O)C2=C(O)C(C)=CC3=C2C(=O)C=C(NC(=O)C\C=C(C)\C(=O)O[C@@H](C)[C@@H](O)\C=C\1)C3=O; bioactivity: antibacterial, antifungal, cytotoxic; database ids npatlas:NPA04945, pubchem:5326374
hygrocin B: C28H29NO8, 507.1893 Da; SMILES CCC1CCC(=O)C2=C(O)C(C)=CC3=C2C(=O)C2=C(NC(=O)C=C[C@]2(C)C(=O)O[C@@H](C)[C@@H](O)\C=C\1)C3=O; bioactivity: antibacterial, antifungal, cytotoxic; database ids npatlas:NPA011351, pubchem:5326384

Genes, in cluster order
AFV30240.1 (193 aa, - strand): TetR family transcriptional regulator. predicted role: regulatory
AFV30241.1 (608 aa, + strand): fumarate reductase/succinate dehydrogenase flavoprotein domain protein. predicted role: biosynthetic, additional; domains Pyr_redox_2
AFV30242.1 (564 aa, + strand): NHL repeat containing protein
AFV30243.1 (324 aa, - strand): alcohol dehydrogenas. predicted role: biosynthetic, additional; domains ADH_N, ADH_zinc_N
AFV30244.1 (209 aa, + strand): nitroreductase. predicted role: biosynthetic, additional; domains PF00881
hgc1 (AFV30245.1; 974 aa, + strand): LuxR family transcriptional regulator. predicted role: regulatory
hgc2 (AFV30246.1; 530 aa, - strand): FAD-binding monooxygenase. predicted role: biosynthetic, additional
hgcA (AFV30247.1; 5515 aa, + strand): polyketide synthase. predicted role: biosynthetic; domain order CAL_domain - PKS_KR - PKS_PP - PKS_KS(Modular-KS) - PKS_AT - PKS_DH - PKS_KR - PKS_PP - PKS_KS(Modular-KS) - PKS_AT - ACP - PKS_KS(Modular-KS) - PKS_AT - PKS_KR - ACP - PKS_Docking_Cterm
hgcB (AFV30248.1; 2218 aa, + strand): polyketide synthase. predicted role: biosynthetic; domain order PKS_KS(Modular-KS) - PKS_AT - PKS_DH - PKS_ER - PKS_KR - ACP - PKS_Docking_Cterm
hgcC (AFV30249.1; 1850 aa, + strand): polyketide synthase. predicted role: biosynthetic; domain order PKS_Docking_Nterm - PKS_KS(Modular-KS) - PKS_AT - PKS_DH - PKS_KR - ACP - PKS_Docking_Cterm
hgcD (AFV30250.1; 2194 aa, + strand): polyketide synthase. predicted role: biosynthetic; domain order PKS_Docking_Nterm - PKS_KS(Modular-KS) - PKS_AT - PKS_DH - PKS_ER - PKS_KR - ACP - PKS_Docking_Cterm
hgcE (AFV30251.1; 2844 aa, + strand): polyketide synthase. predicted role: biosynthetic; domain order PKS_KS(Modular-KS) - PKS_AT - ACP - PKS_KS(Modular-KS) - PKS_AT - PKS_DH - PKS_KR - PKS_PP
hgcF (AFV30252.1; 294 aa, + strand): amide synthase
hgc3 (AFV30253.1; 408 aa, + strand): putative FMN-binding monoxygenase. predicted role: other
hgc4 (AFV30254.1; 399 aa, + strand): cytochrome P450. predicted role: biosynthetic, additional; domains p450
hgc5 (AFV30255.1; 226 aa, - strand): 2OG-Fe(II) oxygenase
hgc6 (AFV30256.1; 242 aa, - strand): hypothetical protein
hgc7 (AFV30257.1; 168 aa, - strand): putative methylated-DNA-protein-cysteine S-methyltransferase
hgc8 (AFV30258.1; 208 aa, - strand): hypothetical protein
hgc9 (AFV30259.1; 907 aa, - strand): putative integral membrane sensor protein. predicted role: other
hgc10 (AFV30260.1; 316 aa, + strand): putative protease B precursor
hgc11 (AFV30261.1; 351 aa, - strand): FAD-dependent pyridine nucleotide-disulfide oxidoreductase. predicted role: biosynthetic, additional; domains Pyr_redox_2
hgc12 (AFV30262.1; 272 aa, + strand): putative integral-membrane protein
hgc13 (AFV30263.1; 210 aa, + strand): putative ECF-family sigma factor. predicted role: regulatory
hgcM (AFV30270.1; 231 aa, - strand): phosphatase. predicted role: biosynthetic, additional
hgcL (AFV30264.1; 362 aa, - strand): oxidoreductase. predicted role: biosynthetic, additional
hgcK (AFV30265.1; 388 aa, - strand): AHBA synthase. predicted role: biosynthetic, additional; domain order Aminotran_1_2
hgcJ (AFV30266.1; 148 aa, + strand): aDHQ dehydratase
hgcN (AFV30267.1; 292 aa, + strand): kinase. predicted role: other
hgc14 (AFV30268.1; 283 aa, + strand): MerR family transcriptional regulator. predicted role: regulatory
hgcR1 (AFV30269.1; 470 aa, - strand): hypothetical protein

References: PMID 24501776